Organism: Homo sapiens
Assembly: Heterodecamer

Components:
1. PC (Pyruvate carboxylase, mitochondrial, UniProt P11498), 4 copies
2. MDH1 (Malate dehydrogenase, cytoplasmic, UniProt P40925), 2 copies
3. ME1 (NADP-dependent malic enzyme, UniProt P48163), 4 copies

Comment: Mol wt.=590kDa. Larger and also smaller assemblies have been proposed to exist.
EC: 6.4.1.1, 1.1.1.37, 1.1.1.40
Rhea reactions: RHEA:20844, RHEA:21432, RHEA:18253
Evidence: physical interaction evidence used in manual assertion (ECO:0000353); intact:EBI-27104332
References: PMID 34547241

Complex: Hydride transfer complex
Complex Portal accession: CPX-7142

Catalyzes a metabolic cycle that transfers a hydride anion (H−) from NADH to NADP+, thus regenerating NAD+ and supplying NADPH. Cytosolic PC appears to supply oxaloacetate for NAD+ regeneration via MDH1, which also produces malate that is then converted back to pyruvate by cytosolic ME1, transferring the hydride ion from NADH to NADP+. This cycle overcomes mitochondrial dysfunction and confers fitness to cells under hypoxic conditions but by-passes senescence which prevents cells bearing oncogenic mutations from expanding.

Properties: The tetramers of both ME1 and of pyruvate carboxylase form as a dimer of dimers.

Gene Ontology: NAD+ metabolic process (GO:0019674); L-malate dehydrogenase activity (GO:0030060); pyruvate carboxylase activity (GO:0004736); oxaloacetate decarboxylase activity (GO:0008948); NADP metabolic process (GO:0006739); cytoplasm (GO:0005737)